Reaction: H2O + o-Carboxyphenyl phosphate <-> Phosphate + Salicylate (SABIO-RK)
MetaNetX Reaction: MNXR129897

Lupinus luteus: acid phosphatase (EC 3.1.3.2). Source: Purification and characterization of acid phosphatase from yellow lupin (Lupinus luteus) seeds (PMID 9300805).
  - H2O + o-Carboxyphenyl phosphate => Phosphate + Salicylate; tissue seed; rate law Michaelis-Menten; recombinant; pH 5.4, 30 °C; Vmax/Km(o-Carboxyphenyl phosphate) 93.14 katal M^-1 g^-1, Km(o-Carboxyphenyl phosphate) 0.00025 ± 3e-05 M, Vmax 0.02328 ± 0.0006833 katal g^-1